iEC1344_C: Carbohydrates and related molecules
Organism: Escherichia coli C
1 reaction and 1 gene.
The model file names no subsystems; reactions are grouped by the subsystem or pathway that their identifiers have in BiGG, VMH, KEGG or MetaCyc, so a group may be only a fragment of its pathway.

1. Tartrate decarboxylase, EC 4.1.1.73
   H+ + L-tartrate => CO2 + (R)-Glycerate  (cytosol)
   Genes: DmlA